A drug group

Class:
- Blood modifier agent
- DG01694  Iron preparation

This drug group is Ferrous sulfate.
KEGG drug group DG00174

Members:
- D01725  Ferrous sulfate (USP); Ferrous sulfate hydrate (JP18)
- D04172  Ferrous sulfate, dried (USP)  <JP>

Comment:
- ATC code: B03AA07
